fusaproliferin
Rattus norvegicus, Comparative Toxicogenomics Database, MeSH C093577

Fusaproliferin results in decreased activity of protein:
- Kdr (PMID 25178661)
